ydcF to pamR operon
Bacillus subtilis 168, SubtiWiki

Genes in order:
1. ydcF (BSU_04750): unknown
2. ydcG (BSU_04760): unknown
3. pamR (BSU_04770): MarR/DUF24 family transcription factor

Repressed by: pamR
